Regulon: Trp_leader regulon
Species: Shewanella piezotolerans WP3
Database: RegPrecise 3
Biological process: Tryptophan biosynthesis
Regulator family: RF00513
Regulog: Trp_leader - Shewanellaceae
Regulator type: RNA regulatory element
Size: 6 genes in 1 operons
Method: comparative genomics reconstruction; positions are relative to the first gene's start codon

Regulated operons:
- trpE-trpG-trpD-trpC-trpB-trpA. Element: CATTAATTGGTGGTG... at -231 (score 45). Genes: trpE (swp_1923): Anthranilate synthase, aminase component (EC 4.1.3.27) # TrpAa; trpG (swp_1922): Anthranilate synthase, amidotransferase component (EC 4.1.3.27) # TrpAb; trpD (swp_1921): Anthranilate phosphoribosyltransferase (EC 2.4.2.18); trpC (swp_1920): Indole-3-glycerol phosphate synthase (EC 4.1.1.48) / Phosphoribosylanthranilate isomerase (EC 5.3.1.24); trpB (swp_1919): Tryptophan synthase beta chain (EC 4.2.1.20); trpA (swp_1918): Tryptophan synthase alpha chain (EC 4.2.1.20).
